nitrate reduction X (dissimilatory, periplasmic) (MetaCyc pathway; reactions matched in BKMS-react)

- glycerol-3-phosphate dehydrogenase (EC 1.1.5.3) [Homo sapiens GPD2; Mus musculus Gpd2; Saccharomyces cerevisiae S288C GUT2; Escherichia coli K-12 glpA, glpB, glpD; Arabidopsis thaliana SDP6; Bacillus subtilis subsp. subtilis str. 168 glpD]: sn-glycerol 3-phosphate + coenzyme Q1 = glycerone phosphate + reduced coenzyme Q1
   note: natural substrates
   ids: KEGG R08657; MetaCyc RXN0-5260; BRENDA BS189021,BS189022
- nitrate reductase (cytochrome) (EC 1.9.6.1) [Escherichia coli K-12 napA]: nitrate + reduced [NapC protein] + H+ = H2O + oxidized [NapC protein] + nitrite
   note: natural substrates, generic, protein
   ids: MetaCyc NITRATE-REDUCTASE-CYTOCHROME-RXN
- quinol-cytochrome-c reductase (EC 7.1.1.8) [Homo sapiens CYC1, UQCRFS1; Mus musculus Cyc1, Uqcrfs1; Saccharomyces cerevisiae S288C CYT1, COB, RIP1; Arabidopsis thaliana UCR1-1, UCR1-2]: ubiquinol + oxidized [NapC protein] = ubiquinone + H+ + reduced [NapC protein]
   note: natural substrates, generic, protein
   ids: MetaCyc RXN-18584
Gene names in square brackets are Swiss-Prot proteins with that EC number.